hsa-miR-3127-3p
Homo sapiens, DIANA-TarBase

Experimentally supported targets (7):
- CDK5RAP1 (CDK5RAP1 mitochondrial tRNA methylthiotransferase)
- IKZF3 (IKAROS family zinc finger 3)
- LGALS8 (galectin 8)
- PLEKHF2 (pleckstrin homology and FYVE domain containing 2)
- SLAMF1 (signaling lymphocytic activation molecule family member 1)
- TMEM63A (transmembrane protein 63A)
- ZNF12 (zinc finger protein 12)
